Caption: KEGG pathway “Alzheimer Disease” identified in frank AD. “Alzheimer Disease” is depicted as a representative color coded KEGG pathway highlighting changes seen in the frank AD comparison (AD vs. NCI). While KEGG does not provide z scores for the whole pathway as IPA does, they do provide graphical representation of each pathway. Each identified encoded protein is colored for the z score on a scale of −3 to 3. Highly upregulated DEGs are shown in darker purple while highly downregulated DEGs are shown in darker green. Encoded proteins colored white were not statistically different between AD and NCI subjects. AD, Alzheimer's disease; KEGG, Kyoto Encyclopedia of Genes and Genomes; IPA, Ingenuity Pathway Analysis; NCI, no cognitive impairment
Paper: Frontal cortex pyramidal neuron expression profiles differentiate the prodromal stage from progressive degeneration across the Alzheimer's disease spectrum. Amanda Labuza, et al. Alzheimers Dement. 2025 Jul;21(7). PMC12290489, F5
Pathway figure: KEGG pathway “Alzheimer Disease” identified in frank AD
